CTSB
Organism: Homo sapiens
Identifier: P07858
Protein name: Cathepsin B

Regulation collected from pathway and interaction resources:
- MYC (Myc proto-oncogene protein) inhibits CTSB [SPIKE; PMID 17093053]
- Signalling regulators without a cited paper, each activates CTSB: IFNG, IL6, PRF1, TNF [Wang]
- SP1 (Transcription factor Sp1) induces transcription of CTSB [ExTRI, TRRUST, DoRothEA confidence D; PMID 10701774, 14669984, 15736427, 17691867]
- NFKB1 complex induces transcription of CTSB [ExTRI, TRRUST; PMID 15102937, 18598236]
- NFKB1 (Nuclear factor NF-kappa-B p105 subunit) induces transcription of CTSB [RegNetwork, TRED, TRRUST, DoRothEA confidence A; PMID 15102937, 18598236]
- NFKB1+NFKB2 complex induces transcription of CTSB [ExTRI, TRRUST; PMID 15102937, 18598236]
- NFKB1+REL complex induces transcription of CTSB [ExTRI, TRRUST; PMID 15102937, 18598236]
- NFKB1+RELA complex induces transcription of CTSB [ExTRI, TRRUST; PMID 15102937, 18598236]
- NFKB1+RELB complex induces transcription of CTSB [ExTRI, TRRUST; PMID 15102937, 18598236]
- NFKB2 complex induces transcription of CTSB [ExTRI, TRRUST; PMID 15102937, 18598236]
- NFKB2+REL complex induces transcription of CTSB [ExTRI, TRRUST; PMID 15102937, 18598236]
- NFKB2+RELA complex induces transcription of CTSB [ExTRI, TRRUST; PMID 15102937, 18598236]
- NFKB2+RELB complex induces transcription of CTSB [ExTRI, TRRUST; PMID 15102937, 18598236]
- REL complex induces transcription of CTSB [ExTRI, TRRUST; PMID 15102937, 18598236]
- RELA complex induces transcription of CTSB [ExTRI, TRRUST; PMID 15102937, 18598236]
- RELA (Transcription factor p65) induces transcription of CTSB [RegNetwork, TRED, TRRUST, DoRothEA confidence A; PMID 15102937, 18598236]
- RELA+RELB complex induces transcription of CTSB [ExTRI, TRRUST; PMID 15102937, 18598236]
- RELB complex induces transcription of CTSB [ExTRI, TRRUST; PMID 15102937, 18598236]
- REL+RELA complex induces transcription of CTSB [ExTRI, TRRUST; PMID 15102937, 18598236]
- REL+RELB complex induces transcription of CTSB [ExTRI, TRRUST; PMID 15102937, 18598236]
- SP3 (Transcription factor Sp3) induces transcription of CTSB [ExTRI, RegNetwork, TRED, TRRUST, DoRothEA confidence A; PMID 10701774, 17691867]
- USF1 (Upstream stimulatory factor 1) induces transcription of CTSB [DoRothEA-A, ExTRI, GEREDB, HOCOMOCO, HTRI, HTRIdb, JASPAR, NTNU.Curated, ReMap, RegNetwork, TRED, TRRUST, DoRothEA confidence A; PMID 14669984, 15276216]
- USF2 (Upstream stimulatory factor 2) induces transcription of CTSB [DoRothEA-A, ExTRI, HOCOMOCO, HTRI, HTRIdb, JASPAR, NTNU.Curated, ReMap, RegNetwork, TRED, TRRUST, DoRothEA confidence A; PMID 14669984, 15276216]
- AR (Androgen receptor) regulates transcription of CTSB [HTRIdb; PMID 20610535]
- ETS1 (Protein C-ets-1) induces transcription of CTSB [ExTRI, NTNU.Curated, PAZAR, RegNetwork, TRED, TRRUST, DoRothEA confidence A; PMID 10701774]
- PPARA (Peroxisome proliferator-activated receptor alpha) induces transcription of CTSB [ExTRI, NTNU.Curated; PMID 23096928]
- STAT1 (Signal transducer and activator of transcription 1-alpha/beta) induces transcription of CTSB [ARACNe-GTEx, PAZAR, ReMap, TRRUST, DoRothEA confidence A; PMID 11556541]
- hsa-miR-128a targets the mRNA of CTSB [miRTarBase; PMID 33964876]
- hsa-miR-140 targets the mRNA of CTSB [miRTarBase; PMID 34565303]
- hsa-miR-214 targets the mRNA of CTSB [miRTarBase; PMID 36384265]
- Small molecules without a cited paper, each acts on CTSB: 387447 [CancerDrugsDB]
- Binding partners, no direction known: ADAMTSL4 [HPRD, Lit-BM-17, SPIKE; PMID 16364318]; AMBP [IntAct, Lit-BM-17, SPIKE; PMID 16364318]; ANXA2 [HPRD, SPIKE; PMID 10777578, 16189514]; BAG6 [HPRD, SPIKE; PMID 16169070, 16713569]; CST3 [BioGRID, HINT, HPRD, SPIKE; PMID 22693552, 11115496, 14503883, 1996959, 33961781, 7890620, 16713569]; CST7 [HINT, HPRD, SPIKE; PMID 9632704, 9733783, 16189514]; CSTA [HINT, HPRD, Lit-BM-17, SPIKE; PMID 10353845, 14503883, 20860624, 33961781, 9585570, 16189514]; CSTB [HINT, HPRD; PMID 11514663, 14503883]; CTSB [HINT, HPRD; PMID 11741472, 1868826, 21598397, 29227683, 7718586]; MLH1 [IntAct, Lit-BM-17; PMID 20706999]; RGS2 [HPRD, Lit-BM-17, SPIKE; PMID 16169070, 21900206]; S100A10 [HPRD, Lit-BM-17, SPIKE; PMID 10777578, 16189514]

Intercellular roles and location: ecm regulator, extracellular, intracellular, plasma membrane, receptor, secreted
NetPath pathways: Thyroid-stimulating hormone (TSH)